N-Acetylphenylethylamine (cpd04127) in ModelSEED biochemistry

formula C10H13NO, charge 0, mass 163.0; SMILES CC(=O)NCCc1ccccc1; InChIKey MODKMHXGCGKTLE-UHFFFAOYSA-N

Synonyms: N-(2-phenylethyl)-acetamide; N-(2-Phenylethyl)-acetamide; N-(2-phenylethyl)acetamide; N-Acetyl-2-phenylethylamine; N-acetylphenethylamine; N-beta-phenylethylacetamide; N-phenethylacetamide

KEGG C06746; MetaCyc N-ACETYLPHENYLETHYLAMINE; ChEBI 18177

Formed in:
- Acetyl-CoA + Phenethylamine <=> CoA + H+ + N-Acetylphenylethylamine (rxn56032)
Consumed in:
- H2O + N-Acetylphenylethylamine <=> Acetate + Phenethylamine (rxn05053, EC 3.5.1.85)